Ortholog: ATP-binding cassette, subfamily B, bacterial CvaB/MchF/RaxB
KEGG ortholog K13409
Symbol: cvaB, mchF, raxB

## Pathways
ABC transporters (map02010)
Plant-pathogen interaction (map04626)

## Functional classification
KEGG Orthology (KO) > Brite Hierarchies > Protein families: metabolism > Peptidases and inhibitors
KEGG Orthology (KO) > Brite Hierarchies > Protein families: signaling and cellular processes > Transporters
KEGG Orthology (KO) > Brite Hierarchies > Protein families: signaling and cellular processes > Secretion system
Peptidases and inhibitors > Cysteine peptidases > Family C39
Transporters > ABC transporters, eukaryotic type > ABCB (MDR/TAP) subfamily > ABCB-BAC subgroup
Secretion system > Type I secretion system > RaxAB-RaxC type I secretion system protein

## Genes in model organisms
Pseudomonas aeruginosa PAO1: PA4143

## Cross-references
COG: COG2274
TC: 3.A.1.112.12 3.A.1.112.13

## References
da Silva FG et al. Bacterial genes involved in type I secretion and sulfation are required to elicit the rice Xa21-mediated innate immune response. Mol Plant Microbe Interact 17:593-601 (2004) doi:10.1094/MPMI.2004.17.6.593
Gilson L et al. Genetic analysis of an MDR-like export system: the secretion of colicin V. EMBO J 9:3875-84 (1990) PMID:2249654
